Pathway figure: Sphingolipids and Redox Signaling in Renal Regulation and Chronic Kidney Diseases
Paper: Sphingolipids and Redox Signaling in Renal Regulation and Chronic Kidney Diseases. Owais M. Bhat, et al. Antioxid Redox Signal. 2018 Apr 1;28(10):1008-1026. PMC5849286, F1
Candidate Homo sapiens genes, from OCR of the figure and alias matching: ACY1, DES, PC, SMS

Caption: Production and metabolism of signaling sphingolipids. CER can be produced by an initial reaction via de novo synthesis pathway, which involves the decarboxylation of a serine residue and condensation with a fatty acyl-CoA that is catalyzed by SPT. It can also be produced by hydrolysis of SM through different SMases. Subsequent enzymatic reactions are catalyzed by 3-keto dihydrosphingosine reductase, CerS, and dihydro-CER desaturases (sphingolipid δ (4)-desaturase DES1 and sphingolipid δ(4)-desaturase/C4 monooxygenase DES2), which determine the production of CER or related precursors for the majority of many other active sphingolipids such as SPH and S1P. C1PP, ceramide-1-phosphate phosphatase; CDase, ceramidases; CER, ceramide; CK, ceramide kinase; CerS, ceramide synthase; DAG, diacylglycerol; GCase, glucocylceramidase; GCS, glucosylceramide synthase; PC, phosphatidylcholine; S1P, sphingosine-1-phosphate; S1PP, S1P-phosphatase; SK, sphingosine kinase; SMase, sphingomyelinase; SMS, sphingomyelinase synthase; SPL, S1P lyase; SPT, serine palmitoyl transferase.
